Relations of Homo sapiens PSMC4 in Comparative Toxicogenomics Database, through Pathway Commons
Gene-to-gene relations here were derived automatically, often by joining two papers through a shared chemical. They need not mean that one gene acts on the other.

PSMC4 has its expression controlled by NFE2L1 [PMID 27345029].
PSMC4 has its state changed by AQP7 [PMID 11972053, 32406909]; AQP9 [PMID 11972053, 19341753, 32406909]; AS3MT [PMID 28537708, 32406909]; CTSL [PMID 23968587, 32406909]; GSTO1 [PMID 16930657, 32406909]; PNP [PMID 12928150, 19248796, 32406909]; SLCO1B1 [PMID 16479312, 32406909].
PSMC4 is affected by (-)-epigallocatechin 3-gallate [PMID 31195006]; 2-amino-14,16-dimethyloctadecan-3-ol [PMID 32044396]; 2-methylcholine [PMID 21179406]; Arsenic Trioxide [PMID 29633893]; Bisphenol B [PMID 34186270]; Copper [PMID 24690739]; FR900359 [PMID 37730182]; N-benzyloxycarbonyl-L-leucyl-L-leucyl-L-leucinal [PMID 31806706]; Selenium [PMID 19244175]; Vitamin E [PMID 19244175]; aflatoxin B1 [PMID 15890375, 27153756]; arsenite(3-) [PMID 32406909]; atrazine [PMID 22378314]; benzo[a]pyrene [PMID 17292933, 21632981, 22228805, 34332006]; beta-naphthoflavone [PMID 19737606]; bisphenol A [PMID 30903817]; bisphenol F [PMID 34186270]; bortezomib [PMID 20977926]; caffeine [PMID 31195006]; cannabidiol [PMID 27714895]; cobalt dichloride [PMID 19320972, 19376846, 24386269, 24612858]; copper(II) chloride [PMID 17211630]; copper(II) sulfate [PMID 19549813]; cyclosporin A [PMID 19770486, 20106945, 25562108, 27989131]; diazinon [PMID 22964155].
PSMC4 is affected by dicrotophos [PMID 28302478]; disodium selenite [PMID 18175754]; disulfiram [PMID 24690739]; doxorubicin [PMID 29385562, 29803840]; elesclomol [PMID 18723479]; epoxomicin [PMID 27345029]; ivermectin [PMID 32959892]; lead(0) [PMID 19921347]; maneb [PMID 26498265]; ozone [PMID 23033980]; paracetamol [PMID 22230336, 25704631]; paraquat [PMID 26498265]; rotenone [PMID 27345029]; sodium arsenite [PMID 29361514, 34032870]; valproic acid [PMID 21318169, 23179753].
PSMC4 is in a complex with G3BP1.